Organism: Bos taurus
Source: CORUM
Purification: cosedimentation in solution; blue native page
Reference: PMID 9556572

Subunits (13):
- ATP6AP1 (ATPase H+ transporting accessory protein 1): V-type proton ATPase subunit S1
- ATP6AP2 (ATPase H+ transporting accessory protein 2): Renin receptor
- ATP6V0A1 (ATPase H+ transporting V0 subunit a1): V-type proton ATPase 116 kDa subunit a isoform 1
- ATP6V0C (ATPase H+ transporting V0 subunit c): V-type proton ATPase 16 kDa proteolipid subunit
- ATP6V0D1 (ATPase H+ transporting V0 subunit d1): V-type proton ATPase subunit d 1
- ATP6V0E1 (ATPase H+ transporting V0 subunit e1): V-type proton ATPase subunit e 1
- ATP6V1A (ATPase H+ transporting V1 subunit A): V-type proton ATPase catalytic subunit A
- ATP6V1B1 (ATPase H+ transporting V1 subunit B1): V-type proton ATPase subunit B, kidney isoform
- ATP6V1C1 (ATPase H+ transporting V1 subunit C1): V-type proton ATPase subunit C 1
- ATP6V1D (ATPase H+ transporting V1 subunit D): V-type proton ATPase subunit D
- ATP6V1E1 (ATPase H+ transporting V1 subunit E1): V-type proton ATPase subunit E 1
- ATP6V1F (ATPase H+ transporting V1 subunit F): V-type proton ATPase subunit F
- ATP6V1G1 (ATPase H+ transporting V1 subunit G1): V-type proton ATPase subunit G 1

Complex: Vacuolar ATPase
This ATPase was isolated from bovine chromaffin granules. Since the authors did not specify ATP6B, we used isoform ATP6B1
Functions: purine nucleotide catabolic process; purine nucleobase catabolic process; protein binding; cation transmembrane transporter activity; cation transport; ATPase activity, coupled to transmembrane movement of substances; vesicle-mediated transport; plasma membrane
